(-)-endo-fenchol synthase
KEGG ortholog K15097
EC: 4.2.3.10

## Reactions catalysed
- Geranyl diphosphate + H2O <=> (-)-endo-Fenchol + Diphosphate (R02004)

## Pathways
- Monoterpenoid biosynthesis (map00902)
- Biosynthesis of secondary metabolites (map01110)

## Functional classification
- Enzymes > 4. Lyases > 4.2  Carbon-oxygen lyases > 4.2.3  Acting on phosphates > 4.2.3.10  (-)-endo-fenchol synthase

## Cross-references
- GO: 0050437

## References
- Iijima Y et al. The biochemical and molecular basis for the divergent patterns in the biosynthesis of terpenes and phenylpropenes in the peltate glands of three cultivars of basil. Plant Physiol 136:3724-36 (2004) doi:10.1104/pp.104.051318
